A KEGG BRITE hierarchy

## Heat shock proteins
HSP110
  K09485 HSP110; heat shock protein 110kDa
  K09486 HYOU1; hypoxia up-regulated 1
HSP100
  K03694 clpA; ATP-dependent Clp protease ATP-binding subunit ClpA
  K03695 clpB; ATP-dependent Clp protease ATP-binding subunit ClpB
  K03696 clpC; ATP-dependent Clp protease ATP-binding subunit ClpC
  K03697 clpE; ATP-dependent Clp protease ATP-binding subunit ClpE
  K04086 clpL; ATP-dependent Clp protease ATP-binding subunit ClpL
  K03544 clpX, CLPX; ATP-dependent Clp protease ATP-binding subunit ClpX
  K03667 hslU; ATP-dependent HslUV protease ATP-binding subunit HslU
HSP90
  K04079 HSP90A, htpG; molecular chaperone HtpG
  K09487 HSP90B, TRA1; heat shock protein 90kDa beta
  K09488 TRAP1, HSP75; TNF receptor-associated protein 1
HSP70 / DNAK
  K03283 HSPA1_6_8; heat shock 70kDa protein 1/6/8
  K26598 HSPA2; heat shock 70kDa protein 2
  K09489 HSPA4; heat shock 70kDa protein 4
  K09490 HSPA5, BIP; endoplasmic reticulum chaperone BiP [EC:5.6.1.10]
  K09491 HSPA13, STCH; heat shock 70kDa protein 13
  K28183 HSPA14; heat shock 70 kDa protein 14
  K04043 dnaK, HSPA9; molecular chaperone DnaK
  K04044 hscA; molecular chaperone HscA
  K04045 hscC; molecular chaperone HscC
  K04046 yegD; hypothetical chaperone protein
HSP60 / Chaperonin
  K09492 MKKS; McKusick-Kaufman syndrome protein
  K09493 CCT1, TCP1; T-complex protein 1 subunit alpha
  K09494 CCT2; T-complex protein 1 subunit beta
  K09495 CCT3, TRIC5; T-complex protein 1 subunit gamma
  K09496 CCT4; T-complex protein 1 subunit delta
  K09497 CCT5; T-complex protein 1 subunit epsilon
  K09498 CCT6; T-complex protein 1 subunit zeta
  K09499 CCT7; T-complex protein 1 subunit eta
  K09500 CCT8; T-complex protein 1 subunit theta
  K04077 groEL, HSPD1, HSP60, CPN60, ths; chaperonin GroEL [EC:5.6.1.7]
HSP47
  K09501 SERPINH1, HSP47; serpin peptidase inhibitor, clade H, member 1
HSP40 / DNAJ
  K09502 DNAJA1; DnaJ homolog subfamily A member 1
  K09503 DNAJA2; DnaJ homolog subfamily A member 2
  K09504 DNAJA3; DnaJ homolog subfamily A member 3
  K09505 DNAJA4; DnaJ homolog subfamily A member 4
  K09506 DNAJA5; DnaJ homolog subfamily A member 5
  K09507 DNAJB1; DnaJ homolog subfamily B member 1
  K09508 DNAJB2; DnaJ homolog subfamily B member 2
  K09509 DNAJB3; DnaJ homolog subfamily B member 3
  K09510 DNAJB4; DnaJ homolog subfamily B member 4
  K09511 DNAJB5; DnaJ homolog subfamily B member 5
  K09512 DNAJB6; DnaJ homolog subfamily B member 6
  K09513 DNAJB7; DnaJ homolog subfamily B member 7
  K09514 DNAJB8; DnaJ homolog subfamily B member 8
  K09515 DNAJB9; DnaJ homolog subfamily B member 9
  K09517 DNAJB11; DnaJ homolog subfamily B member 11
  K09518 DNAJB12; DnaJ homolog subfamily B member 12
  K09519 DNAJB13; DnaJ homolog subfamily B member 13
  K09520 DNAJB14; DnaJ homolog subfamily B member 14
  K09521 DNAJC1; DnaJ homolog subfamily C member 1
  K09522 DNAJC2; DnaJ homolog subfamily C member 2
  K09523 DNAJC3; DnaJ homolog subfamily C member 3
  K09524 DNAJC4; DnaJ homolog subfamily C member 4
  K09525 DNAJC5; DnaJ homolog subfamily C member 5
  K09526 DNAJC6; DnaJ homolog subfamily C member 6
  K09527 DNAJC7; DnaJ homolog subfamily C member 7
  K09528 DNAJC8; DnaJ homolog subfamily C member 8
  K09529 DNAJC9; DnaJ homolog subfamily C member 9
  K09530 DNAJC10; DnaJ homolog subfamily C member 10 [EC:1.8.4.-]
  K09531 DNAJC11; DnaJ homolog subfamily C member 11
  K09532 DNAJC12; DnaJ homolog subfamily C member 12
  K09533 DNAJC13; DnaJ homolog subfamily C member 13
  K09534 DNAJC14; DnaJ homolog subfamily C member 14
  K09535 DNAJC15; DnaJ homolog subfamily C member 15
  K09536 DNAJC16; DnaJ homolog subfamily C member 16
  K09537 DNAJC17; DnaJ homolog subfamily C member 17
  K09538 DNAJC18; DnaJ homolog subfamily C member 18
  K09539 DNAJC19; DnaJ homolog subfamily C member 19
  K19370 DNAJC22; DnaJ homolog subfamily C member 22
  K09540 SEC63, DNAJC23; translocation protein SEC63
  K19371 DNAJC25; DnaJ homolog subfamily C member 25
  K19372 DNAJC27; DnaJ homolog subfamily C member 27
  K19373 DNAJC28; DnaJ homolog subfamily C member 28
  K19374 DNAJC30; DnaJ homolog subfamily C member 30
  K03686 dnaJ; molecular chaperone DnaJ
  K05516 cbpA; curved DNA-binding protein
  K05801 djlA; DnaJ like chaperone protein
  K04082 hscB, HSCB, HSC20; molecular chaperone HscB
HSP33
  K04083 hslO; molecular chaperone Hsp33
HSP24
  K03687 GRPE; molecular chaperone GrpE
HSP20
  K09541 CRYAA; crystallin, alpha A
  K09542 CRYAB; crystallin, alpha B
  K04455 HSPB1; heat shock protein beta-1
  K09543 HSPB2; heat shock protein beta-2
  K09544 HSPB3; heat shock protein beta-3
  K09545 HSPB6; heat shock protein beta-6
  K09546 HSPB7; heat shock protein beta-7
  K08879 HSPB8; heat shock protein beta-8
  K09547 HSPB9; heat shock protein beta-9
  K19369 HSPB11; heat shock protein beta-11
  K13993 HSP20; HSP20 family protein
  K04080 ibpA; molecular chaperone IbpA
  K04081 ibpB; molecular chaperone IbpB
HSP15
  K04762 hslR; ribosome-associated heat shock protein Hsp15
HSP10
  K04078 groES, HSPE1; chaperonin GroES
GimC
  K09548 PFDN1; prefoldin subunit 1
  K09549 PFDN2; prefoldin subunit 2
  K09550 PFDN4; prefoldin subunit 4
  K04797 pfdA, PFDN5; prefoldin alpha subunit
  K04798 pfdB, PFDN6; prefoldin beta subunit

## Other chaperones and cochaperones
Calnexin / calreticulin
  K08054 CANX; calnexin
  K08057 CALR; calreticulin
  K09551 CLGN; calmegin
DegP / HtrA
  K08784 HTRA1, PRSS11; HtrA serine peptidase 1 [EC:3.4.21.-]
  K08669 HTRA2, PRSS25; HtrA serine peptidase 2 [EC:3.4.21.108]
  K08785 HTRA3; HtrA serine peptidase 3 [EC:3.4.21.-]
  K08786 HTRA4; HtrA serine peptidase 4 [EC:3.4.21.-]
  K04771 degP, htrA; serine protease Do [EC:3.4.21.107]
AAA proteases
  K09552 SPG7; spastic paraplegia 7 [EC:3.4.24.-]
  K08956 AFG3; AFG3 family protein [EC:3.4.24.-]
  K03798 ftsH, hflB; cell division protease FtsH [EC:3.4.24.-]
PapD
  K02108 ATPF0A, atpB; F-type H+-transporting ATPase subunit a
  K07346 fimC; fimbrial chaperone protein
SecB
  K03071 secB; preprotein translocase subunit SecB
Sti1 / p60
  K09553 STIP1; stress-induced-phosphoprotein 1
Cdc37 / p50
  K09554 CDC37; cell division cycle protein 37
BAG
  K09555 BAG1; BCL2-associated athanogene 1
  K09556 BAG2; BCL2-associated athanogene 2
  K09557 BAG3; BCL2-associated athanogene 3
  K09558 BAG4; BCL2-associated athanogene 4
  K09559 BAG5; BCL2-associated athanogene 5
Others
  K09560 ST13; suppressor of tumorigenicity protein 13
  K09561 STUB1, CHIP; STIP1 homology and U-box containing protein 1 [EC:2.3.2.27]
  K09562 HSPBP1, FES1; hsp70-interacting protein
  K19375 HSPBAP1; HSPB1-associated protein 1
  K23327 HIKESHI; protein Hikeshi
  K14214 NFKBID; NF-kappa-B inhibitor delta
  K14242 NFKBIZ; NF-kappa-B inhibitor zeta
  K09256 NFKBIL1; NF-kappa-B inhibitor-like protein 1
  K09258 BCL3; B-cell CLL/lymphoma 3 protein
  K16729 CHORDC1, CHP1; cysteine and histidine-rich domain-containing protein
  K16735 ITGB1BP2; integrin beta-1-binding protein 2
  K17252 CLU; clusterin
  K19606 CRTAP; cartilage-associated protein
  K08134 P3H1; procollagen-proline 3-dioxygenase 1 [EC:1.14.11.7]
  K22459 P3H2; procollagen-proline 3-dioxygenase 2 [EC:1.14.11.7]
  K22460 P3H3; procollagen-proline 3-dioxygenase 3 [EC:1.14.11.7]
  K22461 P3H4; endoplasmic reticulum protein SC65
  K21804 METTL21A; protein N-lysine methyltransferase METTL21A [EC:2.1.1.-]
  K21805 METTL21C; protein N-lysine methyltransferase METTL21C [EC:2.1.1.-]
  K23151 METTL23; methyltransferase-like protein 23 [EC:2.1.1.-]
  K21991 UNC45; protein unc-45
  K22816 CNPY3_4; protein canopy 3/4
  K22990 TOR1; torsin-1
  K22999 TOR2A; torsin-2A
  K23000 TOR3A, ADIR; torsin-3A
  K23001 TOR1AIP; torsin-1A-interacting protein
  K24262 SPARC; secreted protein acidic and rich in cysteine
  K28963 SPARCL1; SPARC-like protein 1
  K16365 SGTA; small glutamine-rich tetratricopeptide repeat-containing protein alpha
  K24925 SGTB; small glutamine-rich tetratricopeptide repeat-containing protein beta
  K24926 TTC1; tetratricopeptide repeat protein 1
  K24927 TTC4, CNS1; tetratricopeptide repeat protein 4
  K24962 CCDC47; PAT complex subunit CCDC47
  K24963 WDR83OS; PAT complex subunit Asterix
  K25366 MESD, BOCA; LRP chaperone MESD
  K25734 SCG5; neuroendocrine protein 7B2
  K25863 CYBC1; cytochrome b-245 chaperone 1
  K26164 RIC3; protein RIC-3
  K26216 AHSA1, AHA1; activator of Hsp90 ATPase protein 1
  K26241 NACHO, TMEM35A; novel acetylcholine receptor chaperone
  K28127 AHSP; alpha-hemoglobin-stabilizing protein
  K28128 HYPK; huntingtin-interacting protein K
  K08327 PDC; phosducin
  K28206 PDCL; phosducin-like protein
  K26538 PHOX; protein PHOX
  K27935 rbcX; RuBisCO chaperone RbcX
  K27952 raf1; RuBisCO accumulation factor 1
  K27953 BSD2; bundle-sheath defective-2
  K06006 cpxP, spy; periplasmic protein CpxP/Spy
  K07803 zraP; zinc resistance-associated protein
  K19777 hdeA; acid stress chaperone HdeA
  K19778 hdeB; acid stress chaperone HdeB
  K09796 pccA; periplasmic copper chaperone A
  K04651 hypA, hybF; hydrogenase nickel incorporation protein HypA/HybF
  K04652 hypB; hydrogenase nickel incorporation protein HypB
  K03533 torD; TorA specific chaperone
  K23349 dmsD; putative dimethyl sulfoxide reductase chaperone

## Intramolecular chaperones
Subtilisin family
  K01342 aprE; subtilisin [EC:3.4.21.62]
  K13274 wprA; cell wall-associated protease [EC:3.4.21.-]
  K08651 E3.4.21.66; thermitase [EC:3.4.21.66]
  K13276 bpr; bacillopeptidase F [EC:3.4.21.-]
  K01361 E3.4.21.96; lactocepin [EC:3.4.21.96]
  K08652 C5AP, scpA, scpB; C5a peptidase [EC:3.4.21.110]
  K01336 PRB1; cerevisin [EC:3.4.21.48 3.4.21.-]
  K13275 isp; major intracellular serine protease [EC:3.4.21.-]
  K14644 OSW3, RRT12; subtilase-type proteinase RRT12 [EC:3.4.21.-]
  K08653 MBTPS1; membrane-bound transcription factor site-1 protease [EC:3.4.21.112]
  K14645 K14645; serine protease [EC:3.4.21.-]
  K01341 KEX2; kexin [EC:3.4.21.61]
  K01349 FURIN, PCSK3; furin [EC:3.4.21.75]
  K01359 PCSK1; proprotein convertase subtilisin/kexin type 1 [EC:3.4.21.93]
  K01360 PCSK2; proprotein convertase subtilisin/kexin type 2 [EC:3.4.21.94]
  K08671 PCSK4; proprotein convertase subtilisin/kexin type 4 [EC:3.4.21.-]
  K08654 PCSK5; proprotein convertase subtilisin/kexin type 5 [EC:3.4.21.-]
  K08672 PCSK6; proprotein convertase subtilisin/kexin type 6 [EC:3.4.21.-]
  K08673 PCSK7; proprotein convertase subtilisin/kexin type 7 [EC:3.4.21.-]
  K13050 PCSK9; proprotein convertase subtilisin/kexin type 9 [EC:3.4.21.-]
  K01279 TPP1, CLN2; tripeptidyl-peptidase I [EC:3.4.14.9]
  K01280 TPP2; tripeptidyl-peptidase II [EC:3.4.14.10]
  K14647 vpr; minor extracellular serine protease Vpr [EC:3.4.21.-]
  K13277 epr; minor extracellular protease Epr [EC:3.4.21.-]
  K14743 mycP; membrane-anchored mycosin MYCP [EC:3.4.21.-]
Papain family
  K01363 CTSB; cathepsin B [EC:3.4.22.1]
  K01275 CTSC; cathepsin C [EC:3.4.14.1]
  K01371 CTSK; cathepsin K [EC:3.4.22.38]
  K01365 CTSL; cathepsin L [EC:3.4.22.15]
  K01368 CTSS; cathepsin S [EC:3.4.22.27]
  K08571 E3.4.22.51; cruzipain [EC:3.4.22.51]
  K06000 E3.4.22.2; papain [EC:3.4.22.2]
Other peptidases
  K08779 CPA1; carboxypeptidase A1 [EC:3.4.17.1]
  K13289 CTSA, CPY; cathepsin A (carboxypeptidase C) [EC:3.4.16.5]
  K01327 ELANE; leukocyte elastase [EC:3.4.21.37]
  K08603 npr; thermolysin [EC:3.4.24.27]
  K06009 YPS1_2; yapsin 1/2 [EC:3.4.23.41]
Others
  K10948 hlyA; hemolysin
  K09782 AREG; amphiregulin
  K12373 HEXA_B; hexosaminidase [EC:3.2.1.52]
  K02582 NGFB; nerve growth factor, beta
  K01229 LCT; lactase-phlorizin hydrolase [EC:3.2.1.108 3.2.1.62]
  K13375 TGFB1; transforming growth factor beta-1
  K03900 VWF; von Willebrand factor

## Protein folding catalysts
Peptidyl prolyl isomerase
  Cyclophilin
    K03767 PPIA; peptidyl-prolyl cis-trans isomerase A (cyclophilin A) [EC:5.2.1.8]
    K03768 PPIB, ppiB; peptidyl-prolyl cis-trans isomerase B (cyclophilin B) [EC:5.2.1.8]
    K09563 PPIC, CYPC; peptidyl-prolyl isomerase C (cyclophilin C) [EC:5.2.1.8]
    K05864 PPID, CYPD; peptidyl-prolyl isomerase D [EC:5.2.1.8]
    K09564 PPIE; peptidyl-prolyl isomerase E (cyclophilin E) [EC:5.2.1.8]
    K09565 PPIF; peptidyl-prolyl isomerase F (cyclophilin D) [EC:5.2.1.8]
    K09566 PPIG; peptidyl-prolyl isomerase G (cyclophilin G) [EC:5.2.1.8]
    K09567 PPIH, CYPH; peptidyl-prolyl isomerase H (cyclophilin H) [EC:5.2.1.8]
    K12733 PPIL1; peptidyl-prolyl cis-trans isomerase-like 1 [EC:5.2.1.8]
    K10598 PPIL2, CYC4, CHP60; peptidyl-prolyl cis-trans isomerase-like 2 [EC:5.2.1.8]
    K12734 PPIL3; peptidyl-prolyl cis-trans isomerase-like 3 [EC:5.2.1.8]
    K12735 PPIL4; peptidyl-prolyl cis-trans isomerase-like 4 [EC:5.2.1.8]
    K12739 PPIL6; peptidyl-prolyl cis-trans isomerase-like 6 [EC:5.2.1.8]
    K12736 PPWD1; peptidylprolyl isomerase domain and WD repeat-containing protein 1 [EC:5.2.1.8]
    K12737 SDCCAG10; peptidyl-prolyl cis-trans isomerase SDCCAG10 [EC:5.2.1.8]
    K12740 NKTR; NK-tumor recognition protein
    K12172 RANBP2, NUP358; E3 SUMO-protein ligase RanBP2 [EC:2.3.2.-]
    K03770 ppiD; peptidyl-prolyl cis-trans isomerase D [EC:5.2.1.8]
  FKBP
    K09568 FKBP1; FK506-binding protein 1 [EC:5.2.1.8]
    K09569 FKBP2; FK506-binding protein 2 [EC:5.2.1.8]
    K09570 FKBP3; FK506-binding protein 3 [EC:5.2.1.8]
    K09571 FKBP4_5; FK506-binding protein 4/5 [EC:5.2.1.8]
    K09572 FKBP6; FK506-binding protein 6 [EC:5.2.1.8]
    K09573 FKBP7; FK506-binding protein 7 [EC:5.2.1.8]
    K09574 FKBP8; FK506-binding protein 8 [EC:5.2.1.8]
    K09575 FKBP9_10; FK506-binding protein 9/10 [EC:5.2.1.8]
    K09576 FKBP11; FK506-binding protein 11 [EC:5.2.1.8]
    K09577 FKBP14; FK506-binding protein 14 [EC:5.2.1.8]
    K17478 FKBP15, WAFL; FK506-binding protein 15
    K20097 FKBPL; FK506-binding protein-like
    K27238 BDBT; bride of doubletime
    K03772 fkpA; FKBP-type peptidyl-prolyl cis-trans isomerase FkpA [EC:5.2.1.8]
    K03773 fklB; FKBP-type peptidyl-prolyl cis-trans isomerase FklB [EC:5.2.1.8]
    K03774 slpA; FKBP-type peptidyl-prolyl cis-trans isomerase SlpA [EC:5.2.1.8]
    K03775 slyD; FKBP-type peptidyl-prolyl cis-trans isomerase SlyD [EC:5.2.1.8]
    K07533 prsA; foldase protein PrsA [EC:5.2.1.8]
  Parvulin
    K09578 PIN1; peptidyl-prolyl cis-trans isomerase NIMA-interacting 1 [EC:5.2.1.8]
    K09579 PIN4; peptidyl-prolyl cis-trans isomerase NIMA-interacting 4 [EC:5.2.1.8]
    K03769 ppiC; peptidyl-prolyl cis-trans isomerase C [EC:5.2.1.8]
    K03771 surA; peptidyl-prolyl cis-trans isomerase SurA [EC:5.2.1.8]
Protein disulfide isomerase
  K03671 TXN, trxA; thioredoxin
  K03672 trxC; thioredoxin 2 [EC:1.8.1.8]
  K05838 ybbN; putative thioredoxin
  K03674 grxA; glutaredoxin 1
  K03675 grxB; glutaredoxin 2
  K03676 grxC, GLRX, GLRX2; glutaredoxin 3
  K07390 grxD, GLRX5; monothiol glutaredoxin
  K17479 GRXCR1; glutaredoxin domain-containing cysteine-rich protein 1
  K09580 PDIA1, P4HB; protein disulfide-isomerase A1 [EC:5.3.4.1]
  K09581 PDIA2; protein disulfide-isomerase A2 [EC:5.3.4.1]
  K08056 PDIA3, GRP58; protein disulfide-isomerase A3 [EC:5.3.4.1]
  K09582 PDIA4, ERP72; protein disulfide-isomerase A4 [EC:5.3.4.1]
  K09583 PDIA5; protein disulfide-isomerase A5 [EC:5.3.4.1]
  K09584 PDIA6, TXNDC7; protein disulfide-isomerase A6 [EC:5.3.4.1]
  K13996 EPS1; protein disulfide-isomerase [EC:5.3.4.1]
  K13984 TXNDC5, ERP46; thioredoxin domain-containing protein 5 [EC:5.3.4.1]
  K09585 TMX3, TXNDC10; protein disulfide-isomerase [EC:5.3.4.1]
  K24335 CRELD; protein disulfide-isomerase [EC:5.3.4.1]
  K22519 PTAC5; protein disulfide-isomerase [EC:5.3.4.1]
  K22520 LQY1; protein disulfide-isomerase [EC:5.3.4.1]
  K22521 SCO2; protein disulfide-isomerase [EC:5.3.4.1]
  K03673 dsbA; protein dithiol oxidoreductase (disulfide-forming) [EC:1.8.4.15]
  K03611 dsbB; protein dithiol:quinone oxidoreductase [EC:1.8.5.9]
  K03981 dsbC; thiol:disulfide interchange protein DsbC [EC:5.3.4.1]
  K04084 dsbD, dipZ; thioredoxin:protein disulfide reductase [EC:1.8.4.16]
  K02199 ccmG, dsbE; cytochrome c biogenesis protein CcmG, thiol:disulfide interchange protein DsbE
  K03805 dsbG; thiol:disulfide interchange protein DsbG

Name of this hierarchy: Chaperones and Folding Catalysts
KEGG BRITE hierarchy ko03110
